Saccharomyces cerevisiae S288C: enzymatic reactions outside pathways, EC 3.2

Source: YeastCyc

Reactions:
- a chitodextrin + n H2O => n N,N'-diacetylchitobiose + N,N',N''-triacetylchitotriose (EC 3.2.1.202; RXN-12623)
   enzyme: endochitinase, encoded by CTS1 (YLR286C)
   enzyme: ChiTinaSe, encoded by CTS2 (YDR371W)
- a chitodextrin + n H2O => n+1 N,N'-diacetylchitobiose (EC 3.2.1.200; RXN-12309)
   enzyme: putative chitinase, encoded by CTS2 (YDR371W)
- cholesteryl-β-D-glucoside + H2O => cholesterol + D-glucopyranose (EC 3.2.1.104; STERYL-BETA-GLUCOSIDASE-RXN)
   enzyme: cholesteryl-β-D-glucosidase, encoded by Egh1 (YIR007W); evidence: experimental, PMID 26116408
- a (1→4)-α-D-glucan + H2O => a (1→4)-α-D-glucan + D-glucopyranose (EC 3.2.1.20; MALTODEXGLUCOSID-RXN)
   enzyme: alpha-glucosidase MALS, encoded by MAL32 (YBR299W)
   enzyme: alpha-D-glucosidase, encoded by IMA4 (YJL221C)
   enzyme: alpha glucosidase, encoded by IMA5 (YJL216C), IMA3 (YIL172C), IMA1 (YGR287C)
   enzyme: maltase, encoded by MAL12 (YGR292W)
   enzyme: IsoMAltase, encoded by IMA2 (YOL157C)
- ergosterol 3-O-β-D-glucoside + H2O => ergosterol + D-glucopyranose (EC 3.2.1.104; RXN3O-9782)
   enzyme: ergosteryl-β-D-glucosidase, encoded by Egh1 (YIR007W); inhibited by D-glucono-1,5-lactone; evidence: experimental, PMID 26116408. Note: D-glucono-1,5-lactone inhibited with an IC50 of 0.6 mM using p-nitrophenyl-β-D-glucopyranoside as substrate. Non-substrates included 3-O-β-glucosides and flavonoid glycosides containing non-glucose sugars [PMID 21216897].
- 2-O-(6-phospho-α-D-mannosyl)-D-glycerate + H2O => D-mannopyranose 6-phosphate + D-glycerate (EC 3.2.1; RXN0-5216)
   enzyme: alpha mannosidase, encoded by AMS1 (YGL156W)
- an N3-methyladenine in DNA + H2O => a DNA containing an apurinic/apyrimidinic site + 3-methyladenine (EC 3.2.2.20; RXN0-5189)
   enzyme: DNA-3-methyladenine glycosylase, encoded by MAG1 (YER142C)
- maltotriose + H2O => maltose + D-glucopyranose (EC 3.2.1.20; RXN0-5183)
   enzyme: IsoMAltase, encoded by IMA2 (YOL157C)
   enzyme: alpha glucosidase, encoded by IMA5 (YJL216C), IMA3 (YIL172C), IMA1 (YGR287C)
   enzyme: alpha-D-glucosidase, encoded by IMA4 (YJL221C)
   enzyme: alpha-glucosidase MALS, encoded by MAL32 (YBR299W)
   enzyme: maltase, encoded by MAL12 (YGR292W)
- a uracil in DNA + H2O => a DNA containing an apurinic/apyrimidinic site + uracil (EC 3.2.2.27; RXN0-2584)
   enzyme: Uracil DNA N-Glycosylase, encoded by UNG1 (YML021C)
- a β-D-fructofuranoside + H2O => β-D-fructofuranose + a glycoside (EC 3.2.1.26; RXN-9985)
   enzyme: invertase, encoded by SUC2 (YIL162W)
- a homogalacturonan + H2O => a homogalacturonan + a homogalacturonan (EC 3.2.1.15; RXN-2103)
   enzyme: endo-polygalacturonase, encoded by PGU1 (YJR153W)
- a β-D-glucan with a C3-substituted glucose + H2O => Beta-D-Glucan-3-Substitut-Red-End + a β-D glucan (EC 3.2.1.6; 3.2.1.6-RXN)
   enzyme: Daughter Specific Expression, encoded by DSE4 (YNR067C)
- a 1,3-β-D-glucan + H2O => α-D-glucopyranose + a 1,3-β-D-glucan (EC 3.2.1.58; 3.2.1.58-RXN)
   enzyme: exo-1,3-beta-glucanase, encoded by SPR1 (YOR190W), EXG1 (YLR300W), EXG2 (YDR261C)
   enzyme: endo-beta-1,3-glucanase, encoded by BGL2 (YGR282C)
- a 1,3-β-D-glucan + H2O => a 1,3-β-D-glucan + D-glucopyranose (EC 3.2.1.39; 3.2.1.39-RXN)
   enzyme: putative glucan endo-1,3-beta-D-glucosidase, encoded by SCW11 (YGL028C)
- a glycogen + H2O => a glycogen + D-glucopyranose (EC 3.2.1.3; 3.2.1.3-RXN)
   enzyme: glucan 1,4-alpha-glucosidase, encoded by SGA1 (YIL099W)
- sucrose 6G-phosphate + H2O => β-D-glucose 6-phosphate + β-D-fructofuranose (EC 3.2.1; 3.2.1.26-RXN)
   enzyme: invertase, encoded by SUC2 (YIL162W)
- an α-D-mannoside + H2O => α-D-mannopyranose + a non glycosylated sugar acceptor (EC 3.2.1.24; 3.2.1.24-RXN)
   enzyme: alpha mannosidase, encoded by AMS1 (YGL156W)
- chitin + H2O => 2 chitodextrin (EC 3.2.1.14; 3.2.1.14-RXN)
   enzyme: endochitinase, encoded by CTS1 (YLR286C)
   enzyme: ChiTinaSe, encoded by CTS2 (YDR371W)
- an unbranched α-(1,6)-D-mannan + H2O => 2 (1,6)-α-D-mannan oligosaccharide (EC 3.2.1.101; 3.2.1.101-RXN)
   enzyme: putative mannan endo-1,6-alpha-mannosidase, encoded by DFG5 (YMR238W)
   enzyme: Defective Cell Wall, encoded by DCW1 (YKL046C)
- isomaltose + H2O => α-D-glucopyranose + D-glucopyranose (EC 3.2.1.10; 3.2.1.10-RXN)
   enzyme: oligo-1,6-glucosidase, encoded by IMA4 (YJL221C), IMA5 (YJL216C), IMA3 (YIL172C), IMA1 (YGR287C), IMA2 (YOL157C)
- α-D,α-D-digalacturonate + H2O => 2 D-galactopyranuronate (EC 3.2.1.15; RXN-19792)
   enzyme: endo-polygalacturonase, encoded by PGU1 (YJR153W)
- Man8(GlcNAc)2-[protein] (isomer 8A1,2,3B1,3) + H2O => Man7(GlcNAc)2-[protein] (isomer 7A1,2,3B3) + β-D-mannopyranose (EC 3.2.1.210; RXN-18916)
   enzyme: (mannosyl)8(N-acetylglucosaminyl)2 α-1,2-mannosidase, encoded by MNL1 (YHR204W); evidence: PMID 21979948
- maltose + H2O => 2 D-glucopyranose (EC 3.2.1.20; RXN-15910)
   enzyme: IsoMAltase, encoded by IMA2 (YOL157C)
   enzyme: alpha glucosidase, encoded by IMA5 (YJL216C), IMA3 (YIL172C), IMA1 (YGR287C)
   enzyme: alpha-D-glucosidase, encoded by IMA4 (YJL221C)
   enzyme: alpha-glucosidase MALS, encoded by MAL32 (YBR299W)
   enzyme: maltase, encoded by MAL12 (YGR292W)
